Text mining of the figure suggests these Homo sapiens genes: GPER1, SCN2A, ESR1, ERAL1, ESR2, SOD1, TF, ITK, SLC22A3

Caption: Schematic representation of nuclear and membrane estrogen receptors and different mechanisms of estrogen action through genomic and non-genomic pathways. (I) Direct genomic signaling in which the E2-ER complex directly binds to the ERE and activates gene expression. (II) Indirect genomic signaling, where the E2-ER complex regulates expression by protein–protein interactions with other transcription factors at their respective response elements. (III) Ligand-independent signaling, in which activation occurs by phosphorylation of ERs or their co-regulators. (IV) Non-genomic signaling, which includes the activation of various protein kinase cascades in response to E2 binding to membrane forms of ERα and ERβ or to the membrane estrogen receptors ERα36, GPER1, and NaV1.2. Created with https://BioRender.com (accessed on 5 January 2024)
Paper: The Role of Estrogen and Estrogen Receptors in Head and Neck Tumors. Jacqueline-Katrin Kranjčević, et al. Cancers (Basel). 2024 Apr;16(8). PMC11049451, F5
Pathway figure: Nuclear and membrane estrogen receptors and different mechanisms of estrogen action through genomic and non-genomic pathways
